Reaction: 2-(S-Glutathionyl)acetyl chloride (MNXM1103437) + chloride (MNXM735978) = glutathione (MNXM490899) + 1,1-Dichloroethylene epoxide (MNXM6570)
Mass and charge balanced.
Compounds:
- 2-(S-Glutathionyl)acetyl chloride (MNXM1103437; chebi:34253), C12H18ClN3O7S, charge 0, SMILES N[C@@H](CCC(=O)N[C@@H](CSCC(=O)Cl)C(=O)NCC(=O)O)C(=O)O
- chloride (MNXM735978; chebi:17996), Cl, charge -1, SMILES [Cl-]
- glutathione (MNXM490899; chebi:57925), C10H16N3O6S, charge -1, SMILES [NH3+][C@@H](CCC(=O)N[C@@H](CS)C(=O)NCC(=O)[O-])C(=O)[O-]
- 1,1-Dichloroethylene epoxide (MNXM6570; chebi:34032), C2H2Cl2O, charge 0, SMILES ClC1(Cl)CO1

The same reaction in each source database:
- KEGG: 1,1-Dichloroethylene epoxide + Glutathione <=> 2-(S-Glutathionyl)acetyl chloride + Hydrochloric acid
- ModelSEED: GSH + 2,2-Dichlorooxirane = H+ + Cl- + 2-(S-Glutathionyl)acetyl chloride
- VMH: Reduced glutathione + 1,1-Dichloroethylene Epoxide => Hydrochloric Acid + 2-(S-Glutathionyl)acetyl chloride

Names: 1,1-dichloroethylene-epoxide:glutathione S-(chloroepoxyethyl)transferase [2-(S-glutathionyl)acetyl-chloride-forming]; 1,1-Dichloroethylene epoxide:glutathione R-transferase; R07092; glutathione transferase
EC numbers: 2.5.1.18 (glutathione transferase)
Source identifiers: KEGG R07092, ModelSEED rxn04895, VMH HMR_7092
MetaNetX MNXR110800
